Organism: Homo sapiens

Regulation collected from pathway and interaction resources:
- SEMA3A (Semaphorin-3A) acts on [this complex] [CellChatDB, CellPhoneDB, HPMR, ICELLNET; PMID 27533782, 10520994, 10934324, 15721238, 19887479, 21059704, 26633812, 20026901]
- SEMA3D (Semaphorin-3D) acts on [this complex] [CellChatDB, Cellinker; PMID 27533782, 19887479, 26633812]
- SEMA3B (Semaphorin-3B) acts on [this complex] [CellChatDB, HPMR; PMID 27533782, 19887479]
- SEMA4A (Semaphorin-4A) acts on [this complex] [CellChatDB, Cellinker; PMID 27533782, 26633812]
- SEMA3C (Semaphorin-3C) acts on [this complex] [CellChatDB; PMID 27533782]

Intercellular roles and location: adhesion, cell adhesion, cell surface, extracellular, intracellular, plasma membrane, plasma membrane transmembrane, receptor, transmembrane

Target: NRP1+PLXNA4
Identifier: complex of O14786_Q9HCM2